Curated chemical-gene interactions, Comparative Toxicogenomics Database
Organism: Homo sapiens

The compound binds to protein:
- CDC25B (PMID 39180863)

The compound results in increased phosphorylation of protein:
- CDK1 (PMID 39180863)

Interactions in context:
- CDC25B protein results in increased susceptibility to the compound (PMID 39180863)

Effects on cell and tissue processes:
- the compound results in decreased cell growth, in Prostate, PC-3 Cells (PMID 39180863)
- the compound results in increased negative regulation of G2/M transition of mitotic cell cycle, in Prostate, PC-3 Cells (PMID 39180863)

Compound: polygalacic acid (MeSH C067722)
